DDC+SLC18A1
Organism: Homo sapiens

Receptors in cell-cell communication lists:
DRD1 (Dopamine receptor D1): listed by CellChatDB v2, OmniPath ligrecextra; Dopamine signalling; non-protein signaling; PMID 33750903, 35679960, 15521361
DRD2 (Dopamine receptor D2): listed by CellChatDB v2, OmniPath ligrecextra; Dopamine signalling; non-protein signaling; PMID 33750903, 35679960, 15521361
DRD3 (Dopamine receptor D3): listed by CellChatDB v2, OmniPath ligrecextra; Dopamine signalling; non-protein signaling; PMID 33750903, 35679960, 15521361
DRD4 (Dopamine receptor D4): listed by CellChatDB v2, OmniPath ligrecextra; Dopamine signalling; non-protein signaling; PMID 33750903, 35679960, 15521361
DRD5 (Dopamine receptor D5): listed by CellChatDB v2, OmniPath ligrecextra; Dopamine signalling; non-protein signaling; PMID 33750903, 35679960, 15521361